Relations of Homo sapiens FUNDC1 in PhosphoSitePlus, through Pathway Commons

FUNDC1 has its phosphorylation controlled by CSNK2A1 [PMID 18452278, 18669648, 19651622, 19690332, 21659604, 21712546 and 14 more]; ULK1 [PMID 20815410, 21712546, 24671035, 27757847, 36425056, 36927870].